MNXR132047: reaction in the MetaNetX namespace

Reaction: adenosine 3',5'-bisphosphate (MNXM1103458) + Unknown (MNXM1104963) = 3'-phosphoadenylyl sulfate (MNXM1104555) + GlcNAcbeta16[Galbeta13]GalNAc-pNP (MNXM163816)
Not balanced or not checked.
Compounds:
- adenosine 3',5'-bisphosphate (MNXM1103458; chebi:58343), C10H11N5O10P2, charge -4, SMILES NC1=NC=NC2=C1N=CN2[C@@H]1O[C@H](COP(=O)([O-])[O-])[C@@H](OP(=O)([O-])[O-])[C@H]1O
- Unknown (MNXM1104963; sabiorkM:7)
- 3'-phosphoadenylyl sulfate (MNXM1104555; chebi:58339), C10H11N5O13P2S, charge -4, SMILES NC1=NC=NC2=C1N=CN2[C@@H]1O[C@H](COP(=O)([O-])OS(=O)(=O)[O-])[C@@H](OP(=O)([O-])[O-])[C@H]1O
- GlcNAcbeta16[Galbeta13]GalNAc-pNP (MNXM163816; sabiorkM:28820)
EC numbers: 2.8.2

The same reaction in each source database:
- SABIO-RK 13442: 3'-Phosphoadenylyl sulfate + GlcNAcbeta16[Galbeta13]GalNAc-pNP = Unknown + Adenosine 3',5'-bisphosphate
- SABIO-RK 13443: 3'-Phosphoadenylyl sulfate + GlcNAcbeta16[Galbeta13]GalNAc-pNP = Unknown + Adenosine 3',5'-bisphosphate
- SABIO-RK 13444: 3'-Phosphoadenylyl sulfate + GlcNAcbeta16[Galbeta13]GalNAc-pNP = Unknown + Adenosine 3',5'-bisphosphate
